Pathway figure: BCR: a promiscuous fusion partner in hematopoietic disorders
Paper: BCR: a promiscuous fusion partner in hematopoietic disorders. Malalage N. Peiris, et al. Oncotarget. 2019 Apr 12;10(28):2738-2754. PMC6505627, F2
Text mining of the figure suggests these Homo sapiens genes: BCR, FGFR1, RET, JAK2, PDGFRA

Caption: BCR-ABL, BCR-FGFR1, and BCR-RET all activate STAT, MAPK, and AKT, while BCR-JAK2 only activates the STAT pathway, and signaling by BCR-PDGFRA remains to be elucidated. All drugs shown inhibit the kinase activity of each fusion protein and has been used in patients who are positive for the respective oncogenic fusion.
